MNXR170842: reaction in the MetaNetX namespace

Reaction: cytidine(32) in tRNA (MNXM1090022) + S-sulfanyl-L-cysteinyl-[cysteine desulfurase] (MNXM1090430) + AH2 (MNXM1105763) + ATP (MNXM3) = L-cysteinyl-[cysteine desulfurase] (MNXM1090431) + 2-thiocytidine(32) in tRNA (MNXM1090973) + diphosphate (MNXM11) + A (MNXM35) + AMP (MNXM728294)
Not balanced or not checked.

The same reaction in each source database:
- Rhea 57048: cytidine(32) in tRNA + S-sulfanyl-L-cysteinyl-[cysteine desulfurase] + AH2 + ATP = 2-thiocytidine(32) in tRNA + L-cysteinyl-[cysteine desulfurase] + A + AMP + diphosphate + H(+)
